A biochemical reaction

Equation
alpha-D-Ribose 1-phosphate <=> D-Ribose 1,5-bisphosphate

Compounds
  alpha-D-Ribose 1-phosphate (C00620, C5H11O8P)
  D-Ribose 1,5-bisphosphate (C01151, C5H12O11P2)

Substrate-product pairs
  alpha-D-Ribose 1-phosphate / D-Ribose 1,5-bisphosphate (RC00017)

Pathways
  Pentose phosphate pathway (map00030)
  Metabolic pathways (map01100)

The reaction described above: ribose 1-phosphokinase
KEGG reaction R06837

Comment
  unclear reaction
